Text mining of the figure suggests these Homo sapiens genes: TLR4, TIRAP, TLR7, TLR9, TLR3, MYD88, TRAF6, TBK1, TAB2, TAB3, TRIM23, TRIM27, TRIM21, RELA, IRF8, IRF3, IRF5, IRF7

Caption: Upon LPS stimulation, TLR4 recruits TRAF6 via the adapters TIRAP and MyD88 to activate the TAK1 complex (TAK1, TAB2 and TAB3) for NF-κB activation. Alternatively, TLR4 recruits the adapters TRAM and TRIF to activate NF-κB via TRAF6 as well as IRF3 via TBK1/IKKi. TLR3 recognizes viral dsRNA and activates the TRIF-dependent pathway. TLR7 and TLR9, which recognize viral RNA and DNA, respectively, activate IRF7 via MyD88. TRIM30α negatively regulates NF-κB activation by targeting the TAK1 complex for degradation. TRIM23 activates NEMO and TRIM27 inhibits IKKα/IKKβ and TBK1/IKKi. TRIM21 inhibits IRF5 and IRF8 activation and influences IRF3 and IRF8 activation.
Paper: Regulation of innate immune signalling pathways by the tripartite motif (TRIM) family proteins. Taro Kawai, et al. EMBO Mol Med. 2011 Sep;3(9):513-527. PMC3377094, Figure 2
Pathway figure: Regulation of innate immune signalling pathways by the tripartite motif (TRIM) family proteins
